Pathway figure: SBGN representation of the haematopoiesis gene regulatory network generated by ChiBE () based on our BioPAX model
Paper: BioASF: a framework for automatically generating executable pathway models specified in BioPAX. Reza Haydarlou, et al. Bioinformatics. 2016 Jun 15;32(12):i60-i69. PMC4908334, F5
Possible Homo sapiens genes, matched automatically to the figure's text: RUNX1, SMAD6, GATA1, ERG, FLI1, ZFPM1, HHEX, GATA2

Caption: SBGN representation of the haematopoiesis gene regulatory network generated by ChiBE () based on our BioPAX model. The highlighted part of the graph corresponds to the part of the BioPAX model depicted in Figure 6
